11beta-hydroxyprogesterone + NADP(+) = 11-oxoprogesterone + NADPH + H(+)
Rhea reaction RHEA:84079

Participants:
- 11beta-hydroxyprogesterone [11β-hydroxyprogesterone]: CHEBI:28247; formula C21H30O3, charge 0; SMILES CC(=O)[C@H]1CC[C@H]2[C@@H]3CCC4=CC(=O)CC[C@]4(C)[C@H]3[C@@H](O)C[C@]12C
- NADP(+) [NADP(3−)]: CHEBI:58349; formula C21H25N7O17P3, charge -3; SMILES NC(=O)c1ccc[n+]([C@@H]2O[C@H](COP(=O)([O-])OP(=O)([O-])OC[C@H]3O[C@@H](n4cnc5c(N)ncnc54)[C@H](OP(=O)([O-])[O-])[C@@H]3O)[C@@H](O)[C@H]2O)c1
- 11-oxoprogesterone [11-Ketoprogesterone]: CHEBI:166773; formula C21H28O3, charge 0; SMILES CC(=O)[C@H]1CC[C@H]2[C@@H]3CCC4=CC(=O)CC[C@]4(C)[C@H]3C(=O)C[C@]12C
- NADPH [NADPH(4−)]: CHEBI:57783; formula C21H26N7O17P3, charge -4; SMILES NC(=O)C1=CN([C@@H]2O[C@H](COP(=O)([O-])OP(=O)([O-])OC[C@H]3O[C@@H](n4cnc5c(N)ncnc54)[C@H](OP(=O)([O-])[O-])[C@@H]3O)[C@@H](O)[C@H]2O)C=CC1
- H(+) [hydron]: CHEBI:15378; formula H, charge 1; SMILES [H+]
Reaction SMILES (left to right): [H][C@@]12CCC3=CC(=O)CC[C@]3(C)[C@@]1([H])[C@@H](O)C[C@]1(C)[C@@H](C(C)=O)CC[C@@]21[H].NC(=O)C1=CC=C[N+]([C@@H]2O[C@H](COP(=O)([O-])OP(=O)([O-])OC[C@H]3O[C@@H](N4C=NC5=C4N=CN=C5N)[C@H](OP(=O)([O-])[O-])[C@@H]3O)[C@@H](O)[C@H]2O)=C1>>[H][C@@]12CCC3=CC(=O)CC[C@]3(C)[C@@]1([H])C(=O)C[C@]1(C)[C@@H](C(C)=O)CC[C@@]21[H].NC(=O)C1=CN([C@@H]2O[C@H](COP(=O)([O-])OP(=O)([O-])OC[C@H]3O[C@@H](N4C=NC5=C4N=CN=C5N)[C@H](OP(=O)([O-])[O-])[C@@H]3O)[C@@H](O)[C@H]2O)C=CC1.[H+]
Status: approved, chemically balanced.
Gene Ontology function: GO:0070524 11-beta-hydroxysteroid dehydrogenase (NADP+) activity
Specific form of: an 11beta-hydroxysteroid + NADP(+) = an 11-oxosteroid + NADPH + H(+) (RHEA:11388)

Literature: PMID:29277707, PMID:30825506
